Doxorubicin (part 13 of 15)
Rattus norvegicus, Comparative Toxicogenomics Database, MeSH D004317

- qiangxin inhibits the reaction [[Doxorubicin affects NADP metabolic process] which results in decreased abundance of NADP], in Myocytes, Cardiac, Cell Line, Transformed (PMID 36805482)
- Doxorubicin results in decreased necroptotic process, in Myocytes, Cardiac, Cell Line (PMID 36764612)
- Doxorubicin results in increased necroptotic process, in Myocardium (PMID 34358621)
- GSK2795039 inhibits the reaction [Doxorubicin results in decreased necroptotic process], in Myocytes, Cardiac, Cell Line (PMID 36764612)
- Phosphocreatine inhibits the reaction [Doxorubicin results in increased necroptotic process], in Myocardium (PMID 34358621)
- alamandine inhibits the reaction [Doxorubicin results in increased necrotic cell death], in Heart (PMID 33882726)
- allyl isothiocyanate inhibits the reaction [Doxorubicin results in increased necrotic cell death], in Myocardium (PMID 34635025)
- Doxorubicin inhibits the reaction [9,10-Dimethyl-1,2-benzanthracene results in increased necrotic cell death], in Mammary Glands, Animal (PMID 39214269)
- Doxorubicin results in increased necrotic cell death, in Myocytes, Cardiac (PMID 28495616)
- Doxorubicin results in increased necrotic cell death, in Liver (PMID 31100273)
- Doxorubicin results in increased necrotic cell death, in Kidney (PMID 31100273)
- Doxorubicin results in increased necrotic cell death, in Hippocampus (PMID 34392583)
- Doxorubicin results in increased necrotic cell death, in Myocardium (PMID 34635025)
- Doxorubicin results in increased necrotic cell death, in Heart (PMID 33882726, 34369273, 36270296)
- morin inhibits the reaction [Doxorubicin results in increased necrotic cell death], in Liver (PMID 31100273)
- morin inhibits the reaction [Doxorubicin results in increased necrotic cell death], in Kidney (PMID 31100273)
- salvianolic acid B inhibits the reaction [Doxorubicin results in increased necrotic cell death], in Myocytes, Cardiac (PMID 28495616)
- thymoquinone inhibits the reaction [Doxorubicin results in increased necrotic cell death], in Hippocampus (PMID 34392583)
- vinpocetine inhibits the reaction [Doxorubicin results in increased necrotic cell death], in Heart (PMID 36270296)
- Doxorubicin results in increased negative regulation of ATP biosynthetic process, in Myoblasts, Cardiac, Cell Line (PMID 29966675)
- Doxorubicin results in increased negative regulation of ATP biosynthetic process, in Myocytes, Cardiac (PMID 37499777)
- FNDC5 protein modified form inhibits the reaction [Doxorubicin results in increased negative regulation of ATP biosynthetic process], in Myocytes, Cardiac (PMID 37499777)
- Melatonin inhibits the reaction [Doxorubicin results in increased negative regulation of ATP biosynthetic process], in Myoblasts, Cardiac, Cell Line (PMID 29966675)
- corosolic acid inhibits the reaction [Doxorubicin results in increased negative regulation of autophagosome maturation], in Myocytes, Cardiac, Cell Line (PMID 34296331)
- Doxorubicin results in increased negative regulation of autophagosome maturation, in Myocytes, Cardiac, Cell Line (PMID 34296331)
- Doxorubicin results in increased negative regulation of cardiac muscle contraction, in Heart (PMID 29966675)
- Melatonin inhibits the reaction [Doxorubicin results in increased negative regulation of cardiac muscle contraction], in Heart (PMID 29966675)
- Carvedilol inhibits the reaction [Doxorubicin results in increased negative regulation of catalase activity], in Serum (PMID 31066085)
- Doxorubicin results in increased negative regulation of catalase activity, in Serum (PMID 31066085)
- Doxorubicin results in increased negative regulation of catalase activity, in Liver (PMID 26825964)
- Doxorubicin results in increased negative regulation of catalase activity, in Kidney (PMID 26825964)
- sesamin inhibits the reaction [Doxorubicin results in increased negative regulation of catalase activity], in Liver (PMID 26825964)
- sesamin inhibits the reaction [Doxorubicin results in increased negative regulation of catalase activity], in Kidney (PMID 26825964)
- Doxorubicin results in increased negative regulation of cell growth, in Myocytes, Cardiac (PMID 34713381)
- SIRT6 protein inhibits the reaction [Doxorubicin results in increased negative regulation of cell growth], in Myocytes, Cardiac (PMID 34713381)
- corosolic acid inhibits the reaction [Doxorubicin results in increased negative regulation of cell population proliferation], in Myocytes, Cardiac, Cell Line (PMID 34296331)
- dapagliflozin inhibits the reaction [Doxorubicin results in increased negative regulation of cell population proliferation], in Myocytes, Cardiac, Cell Line (PMID 35438302)
- Doxorubicin results in increased negative regulation of cell population proliferation, in Myoblasts, Cardiac, Cell Line (PMID 29087013, 29966675)
- Doxorubicin results in increased negative regulation of cell population proliferation, in Myocytes, Cardiac, Cell Line (PMID 34296331, 35438302)
- Melatonin inhibits the reaction [Doxorubicin results in increased negative regulation of cell population proliferation], in Myoblasts, Cardiac, Cell Line (PMID 29966675)
- Curcumin inhibits the reaction [Doxorubicin results in increased negative regulation of glutathione peroxidase activity], in Heart (PMID 29315967)
- Doxorubicin results in increased negative regulation of glutathione peroxidase activity, in Heart (PMID 29315967)
- Doxorubicin results in increased negative regulation of glutathione peroxidase activity, in Liver (PMID 26825964)
- Doxorubicin results in increased negative regulation of glutathione peroxidase activity, in Kidney (PMID 26825964)
- sesamin inhibits the reaction [Doxorubicin results in increased negative regulation of glutathione peroxidase activity], in Liver (PMID 26825964)
- sesamin inhibits the reaction [Doxorubicin results in increased negative regulation of glutathione peroxidase activity], in Kidney (PMID 26825964)
- Doxorubicin results in increased negative regulation of heart growth, in Heart (PMID 28818578)
- Doxorubicin results in increased negative regulation of heart rate, in Heart (PMID 34015281)
- Doxorubicin results in increased negative regulation of membrane potential, in Myocytes, Cardiac (PMID 30636491)
- Quercetin inhibits the reaction [Doxorubicin results in increased negative regulation of membrane potential], in Myocytes, Cardiac (PMID 30636491)
- YWHAG protein promotes the reaction [Quercetin inhibits the reaction [Doxorubicin results in increased negative regulation of membrane potential]], in Myocytes, Cardiac (PMID 30636491)
- corosolic acid inhibits the reaction [Doxorubicin results in increased negative regulation of mitochondrial membrane potential], in Myocytes, Cardiac, Cell Line (PMID 34296331)
- [Doxorubicin results in increased abundance of Calcium] which results in increased negative regulation of mitochondrial membrane potential, in Myocytes, Cardiac (PMID 37257577)
- Doxorubicin results in increased negative regulation of mitochondrial membrane potential, in Myocytes, Cardiac, Cell Line (PMID 34296331)
- Doxorubicin results in increased negative regulation of mitochondrial membrane potential, in Myocytes, Cardiac (PMID 37499777)
- Doxorubicin results in increased negative regulation of mitochondrial membrane potential, in Embryo, Mammalian, Heart, Myocardium, Myoblasts, Cardiac (PMID 37739323)
- epalrestat analog inhibits the reaction [[Doxorubicin results in increased abundance of Calcium] which results in increased negative regulation of mitochondrial membrane potential], in Myocytes, Cardiac (PMID 37257577)
- epalrestat inhibits the reaction [[Doxorubicin results in increased abundance of Calcium] which results in increased negative regulation of mitochondrial membrane potential], in Myocytes, Cardiac (PMID 37257577)
- Everolimus inhibits the reaction [Doxorubicin results in increased negative regulation of mitochondrial membrane potential], in Embryo, Mammalian, Heart, Myocardium, Myoblasts, Cardiac (PMID 37739323)
- FNDC5 protein modified form inhibits the reaction [Doxorubicin results in increased negative regulation of mitochondrial membrane potential], in Myocytes, Cardiac (PMID 37499777)
- Doxorubicin results in increased negative regulation of mitotic cell cycle, in Brain, Neuroglia, Cell Line, Tumor (PMID 30142312)
- Doxorubicin results in increased negative regulation of mitotic cell cycle, in Myoblasts, Cell Line (PMID 30557669)
- erucic acid inhibits the reaction [Doxorubicin results in increased negative regulation of mitotic cell cycle], in Brain, Neuroglia, Cell Line, Tumor (PMID 30142312)
- Doxorubicin results in increased negative regulation of multicellular organism growth, in Body Regions (PMID 32289291)
- corosolic acid inhibits the reaction [Doxorubicin results in increased negative regulation of protein localization to nucleus], in Myocytes, Cardiac, Cell Line (PMID 34296331)
- corosolic acid inhibits the reaction [[Doxorubicin results in increased negative regulation of protein localization to nucleus] which affects the localization of TFEB protein], in Myocytes, Cardiac, Cell Line (PMID 34296331)
- [Doxorubicin results in increased negative regulation of protein localization to nucleus] which affects the localization of TFEB protein, in Myocytes, Cardiac, Cell Line (PMID 34296331)
- PRKAA2 protein promotes the reaction [corosolic acid inhibits the reaction [Doxorubicin results in increased negative regulation of protein localization to nucleus]], in Myocytes, Cardiac, Cell Line (PMID 34296331)
- PRKAA2 protein promotes the reaction [corosolic acid inhibits the reaction [[Doxorubicin results in increased negative regulation of protein localization to nucleus] which affects the localization of TFEB protein]], in Myocytes, Cardiac, Cell Line (PMID 34296331)
- celastrol inhibits the reaction [Doxorubicin results in increased negative regulation of superoxide dismutase activity], in Heart (PMID 30588110)
- Curcumin inhibits the reaction [Doxorubicin results in increased negative regulation of superoxide dismutase activity], in Heart (PMID 29315967)
- Doxorubicin affects negative regulation of superoxide dismutase activity, in Heart Ventricles (PMID 24939721)
- Doxorubicin results in increased negative regulation of superoxide dismutase activity, in Heart (PMID 29315967, 30588110)
- Doxorubicin results in increased negative regulation of superoxide dismutase activity, in Kidney (PMID 26825964, 31376360)
- Doxorubicin results in increased negative regulation of superoxide dismutase activity, in Myocytes, Cardiac (PMID 34713381)
- Doxorubicin results in increased negative regulation of superoxide dismutase activity, in Serum (PMID 31066085)
- Doxorubicin results in increased negative regulation of superoxide dismutase activity, in Liver (PMID 26825964)
- Doxorubicin results in increased negative regulation of superoxide dismutase activity, in Myocytes, Cardiac, Cell Line (PMID 38395252)
- GW 6471 inhibits the reaction [SIRT6 protein inhibits the reaction [Doxorubicin results in increased negative regulation of superoxide dismutase activity]], in Myocytes, Cardiac, Cell Line (PMID 38395252)
- Nicorandil inhibits the reaction [Doxorubicin results in increased negative regulation of superoxide dismutase activity], in Kidney (PMID 31376360)
- Resveratrol inhibits the reaction [Doxorubicin affects negative regulation of superoxide dismutase activity], in Heart Ventricles (PMID 24939721)
- sesamin inhibits the reaction [Doxorubicin results in increased negative regulation of superoxide dismutase activity], in Liver (PMID 26825964)
- sesamin inhibits the reaction [Doxorubicin results in increased negative regulation of superoxide dismutase activity], in Kidney (PMID 26825964)
- SIRT6 protein inhibits the reaction [Doxorubicin results in increased negative regulation of superoxide dismutase activity], in Myocytes, Cardiac (PMID 34713381)
- SIRT6 protein inhibits the reaction [Doxorubicin results in increased negative regulation of superoxide dismutase activity], in Myocytes, Cardiac, Cell Line (PMID 38395252)
- [Doxorubicin results in increased neurotransmitter metabolic process] which results in decreased abundance of Dopamine, in Prosencephalon (PMID 28815802)
- [Doxorubicin results in increased neurotransmitter metabolic process] which results in decreased abundance of Norepinephrine, in Prosencephalon (PMID 28815802)
- [Doxorubicin results in increased neurotransmitter metabolic process] which results in decreased abundance of Serotonin, in Prosencephalon (PMID 28815802)
- Ellagic Acid inhibits the reaction [Doxorubicin results in increased neurotransmitter metabolic process], in Prosencephalon (PMID 28815802)
- Ellagic Acid inhibits the reaction [[Doxorubicin results in increased neurotransmitter metabolic process] which results in decreased abundance of Dopamine], in Prosencephalon (PMID 28815802)
- Ellagic Acid inhibits the reaction [[Doxorubicin results in increased neurotransmitter metabolic process] which results in decreased abundance of Norepinephrine], in Prosencephalon (PMID 28815802)
- Ellagic Acid inhibits the reaction [[Doxorubicin results in increased neurotransmitter metabolic process] which results in decreased abundance of Serotonin], in Prosencephalon (PMID 28815802)
- Rosmarinic Acid inhibits the reaction [Doxorubicin results in increased neurotransmitter metabolic process], in Prosencephalon (PMID 28815802)
- Rosmarinic Acid inhibits the reaction [[Doxorubicin results in increased neurotransmitter metabolic process] which results in decreased abundance of Dopamine], in Prosencephalon (PMID 28815802)
- Rosmarinic Acid inhibits the reaction [[Doxorubicin results in increased neurotransmitter metabolic process] which results in decreased abundance of Norepinephrine], in Prosencephalon (PMID 28815802)
- Rosmarinic Acid inhibits the reaction [[Doxorubicin results in increased neurotransmitter metabolic process] which results in decreased abundance of Serotonin], in Prosencephalon (PMID 28815802)
- Doxorubicin results in increased nitric oxide biosynthetic process, in Plasma (PMID 17582587)
- Drugs, Chinese Herbal inhibits the reaction [Doxorubicin results in increased nitric oxide biosynthetic process], in Plasma (PMID 17582587)
- Cholecalciferol inhibits the reaction [[Doxorubicin affects nitric oxide metabolic process] which results in increased abundance of Nitric Oxide], in Kidney (PMID 32812453)
- Doxorubicin affects nitric oxide metabolic process, in Kidney (PMID 32812453)
- [Doxorubicin affects nitric oxide metabolic process] which results in increased abundance of Nitric Oxide, in Kidney (PMID 32812453)
- Doxorubicin results in increased nitric oxide metabolic process, in Liver (PMID 33827303)
- Doxorubicin results in increased nitric oxide metabolic process, in Kidney (PMID 33827303)
- [Doxorubicin results in increased nitric oxide metabolic process] which results in increased abundance of Nitric Oxide, in Liver (PMID 33827303)
- [Doxorubicin results in increased nitric oxide metabolic process] which results in increased abundance of Nitric Oxide, in Kidney (PMID 33827303)
- Luteolin inhibits the reaction [[Doxorubicin results in increased nitric oxide metabolic process] which results in increased abundance of Nitric Oxide], in Liver (PMID 33827303)
- Luteolin inhibits the reaction [[Doxorubicin results in increased nitric oxide metabolic process] which results in increased abundance of Nitric Oxide], in Kidney (PMID 33827303)
- paricalcitol inhibits the reaction [[Doxorubicin affects nitric oxide metabolic process] which results in increased abundance of Nitric Oxide], in Kidney (PMID 32812453)
- Doxorubicin results in decreased nitric-oxide synthase activity, in Plasma (PMID 17582587)
- Drugs, Chinese Herbal inhibits the reaction [Doxorubicin results in increased nitric-oxide synthase activity], in Plasma (PMID 17582587)
- Doxorubicin results in increased NLRP1 inflammasome complex, in Myocardium (PMID 35764897)
- [HDAC6 results in increased NLRP1 inflammasome complex] inhibits the reaction [[Doxorubicin results in increased positive regulation of autophagy] which results in increased positive regulation of apoptotic process], in Myocardium (PMID 35764897)
- Doxorubicin results in increased ovarian follicle atresia, in Ovarian Follicle (PMID 32666839)
- Quercetin inhibits the reaction [Doxorubicin results in increased ovarian follicle atresia], in Ovarian Follicle (PMID 32666839)
- Vitamin E inhibits the reaction [Doxorubicin results in increased ovarian follicle atresia], in Ovarian Follicle (PMID 32666839)
- Doxorubicin results in decreased ovarian follicle development, in Ovarian Follicle (PMID 32666839)
- [Doxorubicin results in decreased ovarian follicle development] which results in decreased ovarian follicle endowment, in Ovarian Follicle (PMID 32666839)
- Quercetin inhibits the reaction [[Doxorubicin results in decreased ovarian follicle development] which results in decreased ovarian follicle endowment], in Ovarian Follicle (PMID 32666839)
- Vitamin E inhibits the reaction [[Doxorubicin results in decreased ovarian follicle development] which results in decreased ovarian follicle endowment], in Ovarian Follicle (PMID 32666839)
- Doxorubicin results in decreased ovarian follicle endowment, in Ovarian Follicle (PMID 32666839)
- Quercetin inhibits the reaction [Doxorubicin results in decreased ovarian follicle endowment], in Ovarian Follicle (PMID 32666839)
- Vitamin E inhibits the reaction [Doxorubicin results in decreased ovarian follicle endowment], in Ovarian Follicle (PMID 32666839)
- corilagin inhibits the reaction [Doxorubicin results in decreased oxoglutarate dehydrogenase (succinyl-transferring) activity], in Heart, Mitochondria (PMID 34605098)
- Doxorubicin results in decreased oxoglutarate dehydrogenase (succinyl-transferring) activity, in Heart, Mitochondria (PMID 34605098)
- Doxorubicin results in increased peptidase activator activity involved in apoptotic process, in Myoblasts, Cardiac, Cell Line (PMID 31445075)
- Doxorubicin results in increased peptidyl-tyrosine modification, in Myocytes, Cardiac (PMID 31545955)
- [Doxorubicin results in increased peptidyl-tyrosine modification] which results in increased abundance of 3-nitrotyrosine, in Myocytes, Cardiac (PMID 31545955)
- corosolic acid inhibits the reaction [Doxorubicin results in increased positive regulation of apoptotic DNA fragmentation], in Myocytes, Cardiac, Cell Line (PMID 34296331)
- Doxorubicin results in increased positive regulation of apoptotic DNA fragmentation, in Insulin-Secreting Cells, Cell Line (PMID 27255381)
- Doxorubicin results in increased positive regulation of apoptotic DNA fragmentation, in Myocytes, Cardiac, Cell Line (PMID 34296331)
- ACE2 protein inhibits the reaction [Doxorubicin results in increased positive regulation of apoptotic process], in Heart (PMID 28445944)
- Acetylcysteine inhibits the reaction [Doxorubicin results in increased positive regulation of apoptotic process], in Myoblasts, Cardiac, Cell Line (PMID 29087013)
- BMI1 protein inhibits the reaction [Doxorubicin results in increased positive regulation of apoptotic process], in Myoblasts, Cardiac, Cell Line (PMID 24902966)
- BMI1 protein promotes the reaction [Quercetin inhibits the reaction [Doxorubicin results in increased positive regulation of apoptotic process]], in Myoblasts, Cardiac, Cell Line (PMID 24902966)
- Carvedilol inhibits the reaction [Doxorubicin results in increased positive regulation of apoptotic process], in Heart (PMID 26036690)
- Curcumin inhibits the reaction [Doxorubicin results in increased positive regulation of apoptotic process], in Heart (PMID 29315967)
- dapagliflozin inhibits the reaction [Doxorubicin results in increased positive regulation of apoptotic process], in Myocytes, Cardiac, Cell Line (PMID 35438302)
- dapagliflozin inhibits the reaction [Doxorubicin results in increased positive regulation of apoptotic process], in Heart Ventricles (PMID 35438302)
- diallyl trisulfide inhibits the reaction [Doxorubicin results in increased positive regulation of apoptotic process], in Myoblasts, Cardiac, Cell Line (PMID 29087013)
- diallyl trisulfide inhibits the reaction [Doxorubicin results in increased positive regulation of apoptotic process], in Heart (PMID 29087013)
- Doxorubicin results in increased positive regulation of apoptotic process, in Myocytes, Cardiac (PMID 26335259, 34713381, 37499777)
- Doxorubicin results in increased positive regulation of apoptotic process, in Embryo, Mammalian, Myocytes, Cardiac, Cells, Cultured (PMID 24072175)
- Doxorubicin results in increased positive regulation of apoptotic process, in Heart (PMID 26036690, 28445944, 29087013)
- Doxorubicin results in increased positive regulation of apoptotic process, in Myoblasts, Cardiac, Cell Line (PMID 24902966, 25997894, 29087013)
- Doxorubicin results in increased positive regulation of apoptotic process, in Kidney (PMID 31376360)
- Doxorubicin results in increased positive regulation of apoptotic process, in Myocytes, Cardiac, Cell Line (PMID 35438302, 37257577)
- Doxorubicin results in increased positive regulation of apoptotic process, in Heart Ventricles (PMID 35438302)
- Doxorubicin results in increased positive regulation of apoptotic process, in Heart, Myoblasts, Cell Line (PMID 36309171)
- Doxorubicin results in increased positive regulation of apoptotic process, in Embryo, Mammalian, Heart, Myocardium, Myoblasts, Cardiac (PMID 37739323)
- Doxorubicin results in increased positive regulation of apoptotic process, in Embryo, Mammalian, Heart, Myocytes, Cardiac, Cell Line (PMID 39914624)
- epalrestat analog inhibits the reaction [Doxorubicin results in increased positive regulation of apoptotic process], in Myocytes, Cardiac, Cell Line (PMID 37257577)
- epalrestat inhibits the reaction [Doxorubicin results in increased positive regulation of apoptotic process], in Myocytes, Cardiac, Cell Line (PMID 37257577)
- Everolimus inhibits the reaction [Doxorubicin results in increased positive regulation of apoptotic process], in Embryo, Mammalian, Heart, Myocardium, Myoblasts, Cardiac (PMID 37739323)
- Febuxostat inhibits the reaction [Doxorubicin results in increased positive regulation of apoptotic process], in Heart (PMID 26036690)
- FNDC5 protein modified form inhibits the reaction [Doxorubicin results in increased positive regulation of apoptotic process], in Myocytes, Cardiac (PMID 37499777)
- GRK2 promotes the reaction [Doxorubicin results in increased positive regulation of apoptotic process], in Embryo, Mammalian, Heart, Myocytes, Cardiac, Cell Line (PMID 39914624)
- HDAC6 protein promotes the reaction [Doxorubicin results in increased positive regulation of apoptotic process], in Myocardium (PMID 35764897)
- MK 2206 promotes the reaction [Doxorubicin results in increased positive regulation of apoptotic process], in Embryo, Mammalian, Heart, Myocardium, Myoblasts, Cardiac (PMID 37739323)
- Nicorandil inhibits the reaction [Doxorubicin results in increased positive regulation of apoptotic process], in Kidney (PMID 31376360)
- Phosphocreatine inhibits the reaction [Doxorubicin results in increased positive regulation of apoptotic process], in Myoblasts, Cardiac, Cell Line (PMID 37597758)
- Quercetin inhibits the reaction [Doxorubicin results in increased positive regulation of apoptotic process], in Myoblasts, Cardiac, Cell Line (PMID 24902966)
- RAB10 protein inhibits the reaction [Doxorubicin results in increased positive regulation of apoptotic process], in Heart, Myoblasts, Cell Line (PMID 36309171)
- rhodioloside inhibits the reaction [Doxorubicin results in increased positive regulation of apoptotic process], in Embryo, Mammalian, Myocytes, Cardiac, Cells, Cultured (PMID 24072175)
- Silymarin inhibits the reaction [Doxorubicin results in increased positive regulation of apoptotic process], in Myocytes, Cardiac (PMID 26335259)
- SIRT6 protein inhibits the reaction [Doxorubicin results in increased positive regulation of apoptotic process], in Myocytes, Cardiac (PMID 34713381)
- STAT3 protein promotes the reaction [dapagliflozin inhibits the reaction [Doxorubicin results in increased positive regulation of apoptotic process]], in Myocytes, Cardiac, Cell Line (PMID 35438302)
- [Taurine binds to Zinc] inhibits the reaction [Doxorubicin results in increased positive regulation of apoptotic process], in Myocytes, Cardiac (PMID 26335259)
- [Taurine co-treated with Zinc Acetate] inhibits the reaction [Doxorubicin results in increased positive regulation of apoptotic process], in Myocytes, Cardiac (PMID 26335259)
- Taurine inhibits the reaction [Doxorubicin results in increased positive regulation of apoptotic process], in Myocytes, Cardiac (PMID 26335259)
- [Doxorubicin results in increased positive regulation of arachidonic acid secretion] which results in increased secretion of Arachidonic Acid, in Heart, Cell Line (PMID 38984448)
- protosappanin A inhibits the reaction [[Doxorubicin results in increased positive regulation of arachidonic acid secretion] which results in increased secretion of Arachidonic Acid], in Heart, Cell Line (PMID 38984448)
- Doxorubicin results in increased positive regulation of astrocyte activation, in Hippocampus (PMID 35843304)
- galangin inhibits the reaction [Doxorubicin results in increased positive regulation of astrocyte activation], in Hippocampus (PMID 35843304)
- Doxorubicin results in increased positive regulation of autophagy, in Myocardium (PMID 35764897)
- HDAC6 protein inhibits the reaction [Doxorubicin results in increased positive regulation of autophagy], in Myocardium (PMID 35764897)
- NLRP3 protein promotes the reaction [HDAC6 protein inhibits the reaction [Doxorubicin results in increased positive regulation of autophagy]], in Myocardium (PMID 35764897)
- BCL2L1 protein affects the reaction [Corticosterone inhibits the reaction [Doxorubicin affects positive regulation of cardiac muscle cell apoptotic process]], in Myocytes, Cardiac, Cell Line (PMID 24480152)
- Corticosterone inhibits the reaction [Doxorubicin affects positive regulation of cardiac muscle cell apoptotic process], in Myocytes, Cardiac, Cell Line (PMID 24480152)
- Doxorubicin affects positive regulation of cardiac muscle cell apoptotic process, in Myocytes, Cardiac, Cell Line (PMID 24480152)
- TSC22D3 protein affects the reaction [Corticosterone inhibits the reaction [Doxorubicin affects positive regulation of cardiac muscle cell apoptotic process]], in Myocytes, Cardiac, Cell Line (PMID 24480152)
- TSC22D3 protein inhibits the reaction [Doxorubicin affects positive regulation of cardiac muscle cell apoptotic process], in Myocytes, Cardiac, Cell Line (PMID 24480152)
- Doxorubicin results in increased positive regulation of cell death, in Myoblasts, Cardiac, Cell Line (PMID 26318906)
- Doxorubicin results in increased positive regulation of cell death, in Myocytes, Cardiac, Cells, Cultured (PMID 27816693)
- Doxorubicin results in increased positive regulation of cell death, in Myocytes, Cardiac (PMID 31545955)
- linsidomine affects the reaction [Doxorubicin results in increased positive regulation of cell death], in Myocytes, Cardiac, Cells, Cultured (PMID 27816693)
- SHC1 protein promotes the reaction [Doxorubicin results in increased positive regulation of cell death], in Myoblasts, Cardiac, Cell Line (PMID 26318906)
- Doxorubicin results in increased positive regulation of cellular extravasation, in Liver, Lymphocytes (PMID 26335259)
- Doxorubicin results in increased positive regulation of cellular extravasation, in Kidney, Leukocytes (PMID 31376360)
- Nicorandil inhibits the reaction [Doxorubicin results in increased positive regulation of cellular extravasation], in Kidney, Leukocytes (PMID 31376360)
- Silymarin inhibits the reaction [Doxorubicin results in increased positive regulation of cellular extravasation], in Liver, Lymphocytes (PMID 26335259)
- [Taurine binds to Zinc] inhibits the reaction [Doxorubicin results in increased positive regulation of cellular extravasation], in Liver, Lymphocytes (PMID 26335259)
- Doxorubicin results in increased positive regulation of cellular senescence, in Myocytes, Cardiac, Cell Line (PMID 38395252)
- SIRT6 protein inhibits the reaction [Doxorubicin results in increased positive regulation of cellular senescence], in Myocytes, Cardiac, Cell Line (PMID 38395252)
- [Doxorubicin results in increased positive regulation of cholesterol biosynthetic process] which results in increased abundance of Cholesterol, in Serum (PMID 19558898)
- Glycyrrhizic Acid inhibits the reaction [[Doxorubicin results in increased positive regulation of cholesterol biosynthetic process] which results in increased abundance of Cholesterol], in Serum (PMID 19558898)
- celastrol inhibits the reaction [Doxorubicin results in increased positive regulation of collagen biosynthetic process], in Heart (PMID 30588110)
- Doxorubicin results in increased positive regulation of collagen biosynthetic process, in Heart (PMID 30588110)
- celastrol inhibits the reaction [Doxorubicin results in increased positive regulation of ERK1 and ERK2 cascade], in Heart (PMID 30588110)
- Doxorubicin results in increased positive regulation of ERK1 and ERK2 cascade, in Heart (PMID 30588110)
- Doxorubicin results in increased positive regulation of fibroblast proliferation, in Kidney, Fibroblasts (PMID 31376360)
